# 8-demethyl-8-(2-methoxy-alpha-L-rhamnosyl)tetracenomycin-C 3'-O-methyltransferase
KEGG ortholog K19568
Symbol: elmMII
EC: 2.1.1.306

## Reactions catalysed
- S-Adenosyl-L-methionine + 8-Demethyl-8-(2-O-methyl-alpha-L-rhamnosyl)tetracenomycin C <=> S-Adenosyl-L-homocysteine + 8-Demethyl-8-(2,3-di-O-methyl-alpha-L-rhamnosyl)tetracenomycin C (R10957)

## Pathways
- Biosynthesis of type II polyketide products (map01057)
- Metabolic pathways (map01100)
- Biosynthesis of secondary metabolites (map01110)

## Modules
- Elloramycin biosynthesis, 8-demethyltetracenomycin C => elloramycin A (M00784)

## Functional classification
- KEGG Orthology (KO) > Brite Hierarchies > Protein families: metabolism > Polyketide biosynthesis proteins
- Enzymes > 2. Transferases > 2.1  Transferring one-carbon groups > 2.1.1  Methyltransferases > 2.1.1.306  8-demethyl-8-(2-methoxy-alpha-L-rhamnosyl)tetracenomycin-C 3'-O-methyltransferase
- Polyketide biosynthesis proteins > Polyketide tailoring proteins > Methylase

## References
- Patallo EP et al. Deoxysugar methylation during biosynthesis of the antitumor polyketide elloramycin by Streptomyces olivaceus. Characterization of three methyltransferase genes. J Biol Chem 276:18765-74 (2001) doi:10.1074/jbc.M101225200
